# FruR regulon

Organism: Escherichia coli str. K-12 substr. MG1655
Source: RegPrecise 3
Regulator type: Transcription factor
Regulation mode: activator (repressor)
Size: 54 genes in 24 operons
Method: comparative genomics reconstruction; positions are relative to the first gene's start codon

Regulated operons:
- edd-eda. Site: ACTGAAACGTTTTTGC at -113 (score 4.4). Genes: edd (b1851): Phosphogluconate dehydratase (EC 4.2.1.12); eda (b1850): 2-dehydro-3-deoxyphosphogluconate aldolase (EC 4.1.2.14).
- icdA. Site: GCTGAATCGCTTAACC at -246 (score 4.6). Genes: icdA (b1136): Isocitrate dehydrogenase [NADP] (EC 1.1.1.42).
- fruB-fruK-fruA. Site: GCTGAATCGTTTCAAT at -35 (score 5.4). Genes: fruB (b2169): Fructose-specific phosphocarrier protein HPr (EC 2.7.1.69) / PTS system, fructose-specific IIA component (EC 2.7.1.69); fruK (b2168): 1-phosphofructokinase (EC 2.7.1.56); fruA (b2167): PTS system, fructose-specific IIB component (EC 2.7.1.69) / PTS system, fructose-specific IIC component (EC 2.7.1.69).
- pfkA. Site: CCTGAATCAATTCAGC at -121 (score 5.1). Genes: pfkA (b3916): 6-phosphofructokinase (EC 2.7.1.11).
- pckA. Site: GGTGAATCGATACTTT at -286 (score 4.3). Genes: pckA (b3403): Phosphoenolpyruvate carboxykinase [ATP] (EC 4.1.1.49).
- pykF. Site: CTTGAATGGTTTCAGC at -221 (score 4.9). Genes: pykF (b1676): Pyruvate kinase (EC 2.7.1.40).
- ppsA. Site: GCTTGAACGATTCACC at -102 (score 4.6). Genes: ppsA (b1702): Phosphoenolpyruvate synthase (EC 2.7.9.2).
- glk. Site: GCTGAAACGATAAAGT at -134 (score 4.9). Genes: glk (b2388): Glucokinase (EC 2.7.1.2).
- nirB-nirD-nirC-cysG. Site: GCTGAATCGTTAAGGT at -47 (score 4.6). Genes: nirB (b3365): Nitrite reductase [NAD(P)H] large subunit (EC 1.7.1.4); nirD (b3366): Nitrite reductase [NAD(P)H] small subunit (EC 1.7.1.4); nirC (b3367): FNT family, nitrite transport protein; cysG (b3368): Siroheme synthase / Precorrin-2 oxidase (EC 1.3.1.76) / Sirohydrochlorin ferrochelatase (EC 4.99.1.4) / Uroporphyrinogen-III methyltransferase (EC 2.1.1.107).
- manX-manY-manZ. Site: TCTGAATCGATTCGAT at -82 (score 4.5). Genes: manX (b1817): PTS system, mannose-specific IIA component (EC 2.7.1.69) / PTS system, mannose-specific IIB component (EC 2.7.1.69); manY (b1818): PTS system, mannose-specific IIC component (EC 2.7.1.69); manZ (b1819): PTS system, mannose-specific IID component (EC 2.7.1.69).
- epd-pgk. Site: GCTGAAGCGTTTCAGT at -137 (score 5.4). Genes: epd (b2927): D-erythrose-4-phosphate dehydrogenase (EC 1.2.1.72); pgk (b2926): Phosphoglycerate kinase (EC 2.7.2.3).
- ptsH-ptsI-crr. Site: GCTGAATCGATTTTAT at -219 (score 4.7). Genes: ptsH (b2415): PTS family, Hpr protein, phosphohistidinoprotein-hexose phosphotransferase; ptsI (b2416): Phosphoenolpyruvate-protein phosphotransferase of PTS system (EC 2.7.3.9); crr (b2417): PTS system, glucose-specific IIA component (EC 2.7.1.69).
- tpiA. Site: GTTGAACCGATTAAGC at -161 (score 4.6). Genes: tpiA (b3919): Triosephosphate isomerase (EC 5.3.1.1).
- nuoA-nuoB-nuoD-nuoE-nuoF-nuoG-nuoH-nuoI-nuoJ-nuoK-nuoL-nuoM-nuoN. Site: ACGGACACGATTCAAC at -283 (score 3.6). Genes: nuoA (b2288): NADH dehydrogenase I chain A; nuoB (b2287): NADH dehydrogenase I chain B; nuoD (b2286): NADH dehydrogenase I chain C,D; nuoE (b2285): NADH dehydrogenase I chain E; nuoF (b2284): NADH dehydrogenase I chain F; nuoG (b2283): NADH dehydrogenase I chain G; nuoH (b2282): NADH dehydrogenase I chain H; nuoI (b2281): NADH dehydrogenase I chain I; nuoJ (b2280): NADH dehydrogenase I chain J; nuoK (b2279): NADH dehydrogenase I chain K; nuoL (b2278): NADH dehydrogenase I chain L; nuoM (b2277): NADH dehydrogenase I chain M; nuoN (b2276): NADH dehydrogenase I chain N.
- mtlA. Site: AGTTAACCGATTCAGT at -123 (score 4). Genes: mtlA (b3599): mannitol-specific PTS system, IIABC components.
- crp. Site: GCTGAAGCGAGACACC at -220 (score 4.3). Genes: crp (b3357): Catabolite gene activator (cAMP receptor protein), CRP family.
- aroP. Site: ATTGAACCGATTCACT at -305 (score 4.2). Genes: aroP (b0112): Aromatic amino acid transport protein AroP.
- ppc. Site: GCTGAAGCGATTTCGC at -146 (score 4.4). Genes: ppc (b3956): Phosphoenolpyruvate carboxylase (EC 4.1.1.31).
- aceB-aceA-aceK. Site: CGTTAAGCGATTCAGC at -250 (score 4.6). Genes: aceB (b4014): Malate synthase (EC 2.3.3.9); aceA (b4015): Isocitrate lyase (EC 4.1.3.1); aceK (b4016): Isocitrate dehydrogenase phosphatase (EC 2.7.11.5)/kinase (EC 3.1.3.-).
- adhE. Site: GCTGAAAGGTGTCAGC at -264 (score 4.6). Genes: adhE (b1241): Alcohol dehydrogenase (EC 1.1.1.1); Acetaldehyde dehydrogenase (EC 1.2.1.10).
- fbp. Site: GCTGGCGCGATTCACC at -90 (score 4.3). Genes: fbp (b4232): Fructose-1,6-bisphosphatase, type I (EC 3.1.3.11).
- pdhR-aceE-aceF. Site: AGTGAATCGGTTCAAT at -251 (score 4.2). Genes: pdhR (b0113): Transcriptional repressor for pyruvate dehydrogenase, GntR family; aceE (b0114): Pyruvate dehydrogenase E1 component (EC 1.2.4.1); aceF (b0115): Dihydrolipoamide acetyltransferase component of pyruvate dehydrogenase complex (EC 2.3.1.12).
- gapA-yeaD. Site: ATTGACACGATTCCGC at -87 (score 3.7). Genes: gapA (b1779): NAD-dependent glyceraldehyde-3-phosphate dehydrogenase (EC 1.2.1.12); yeaD (b1780): Aldose 1-epimerase family protein YeaD.
- gpmM-yibP-yibQ. Site: ATTTTATCGATTCAGC at -64 (score 4.1). Genes: gpmM (b3612): 2,3-bisphosphoglycerate-independent phosphoglycerate mutase (EC 5.4.2.1); yibP (b3613): murein hydrolase; yibQ (b3614): protein of unknown function DUF610.

Biological process: Central carbohydrate metabolism
Effector: Fructose-1-phosphate; Fructose-1,6-diphosphate
Regulator family: LacI
Regulator locus tag: b0080
Regulog: FruR - Enterobacteriales
